Transcription factor: NR1I3 (nuclear receptor subfamily 1 group I member 3)
Organism: Homo sapiens
Source: CollecTRI
Content: signed transcription factor to target gene interactions collected from curated and text-mined resources

Activated targets (15):
- ABCB1 (ATP binding cassette subfamily B member 1): ExTRI, GEREDB; PMID 16006237, 18334180, 23934188
- ABCC2 (ATP binding cassette subfamily C member 2): ExTRI, GEREDB; PMID 11706036, 15833929, 18334180, 24498169
- ABCC3 (ATP binding cassette subfamily C member 3): GEREDB; PMID 11752103, 12695338, 15833929
- ABCC4 (ATP binding cassette subfamily C member 4 (PEL blood group)): GEREDB; PMID 15833929
- ABCC6 (ATP binding cassette subfamily C member 6): GEREDB; PMID 15833929
- CYP24A1 (cytochrome P450 family 24 subfamily A member 1): ExTRI, GEREDB, NTNU curated; PMID 17585873, 18981260
- CYP2B6 (cytochrome P450 family 2 subfamily B member 6): ExTRI, GEREDB, NTNU curated, SIGNOR, TRRUST; PMID 10037683, 11075820, 11256950, 11502872, 12571232, 14570762, 14683479, 16449384, 16623664, 18303024, 18332083, 18677425 and 8 more
- CYP2C9 (cytochrome P450 family 2 subfamily C member 9): ExTRI, GEREDB, NTNU curated, TRRUST; PMID 11679585, 12181452, 15919766, 16749864, 18552123, 19702536, 20167002, 20371638, 24960263
- CYP3A4 (cytochrome P450 family 3 subfamily A member 4): ExTRI, GEREDB, NTNU curated; PMID 11114890, 12130689, 12167569, 12514743, 12664659, 15698577, 15990349, 18677425, 18805405, 19686701, 20580705, 20642445 and 1 more
- CYP3A5 (cytochrome P450 family 3 subfamily A member 5): ExTRI, NTNU curated; PMID 15252010
- EDN1 (endothelin 1): ExTRI, NTNU curated; PMID 12631065
- GADD45B (growth arrest and DNA damage inducible beta): ExTRI, GEREDB; PMID 18362160, 20404936
- MCL1 (MCL1 apoptosis regulator, BCL2 family member): ExTRI, GEREDB; PMID 16799968, 19433268
- SLCO1B1 (solute carrier organic anion transporter family member 1B1): GEREDB; PMID 12695338
- UGT1A1 (UDP glucuronosyltransferase family 1 member A1): DoRothEA-A, ExTRI, HTRI, SIGNOR, TRRUST; PMID 11343253, 12114525, 15557560, 18172616, 19541828

Repressed targets (2):
- CDKN1A (cyclin dependent kinase inhibitor 1A): ExTRI, NTNU curated; PMID 24769335
- FOXO1 (forkhead box O1): ExTRI, NTNU curated; PMID 24769335

Targets with no sign in the literature, counted as activated by default (46):
- ACOX1 (acyl-CoA oxidase 1): GEREDB; PMID 10660604
- AKR1B15 (aldo-keto reductase family 1 member B15): ExTRI; PMID 19542321
- APOA1 (apolipoprotein A1): ExTRI; PMID 18441373
- APOC3 (apolipoprotein C3): ExTRI; PMID 12021280
- APP (amyloid beta precursor protein): ExTRI; PMID 24460184
- BDNF (brain derived neurotrophic factor): GEREDB; PMID 18198284
- BPIFA4P (BPI fold containing family A member 4, pseudogene): ExTRI; PMID 11455014
- CA1 (carbonic anhydrase 1): ExTRI; PMID 22609543
- CA12 (carbonic anhydrase 12): ExTRI; PMID 19556340
- CTSE (cathepsin E): GEREDB; PMID 17888866
- CYP1A1 (cytochrome P450 family 1 subfamily A member 1): ExTRI; PMID 19682433
- CYP1A2 (cytochrome P450 family 1 subfamily A member 2): ExTRI; PMID 19682433
- CYP2C18 (cytochrome P450 family 2 subfamily C member 18): GEREDB; PMID 20371638
- CYP2C19 (cytochrome P450 family 2 subfamily C member 19): ExTRI, HTRI; PMID 12869636
- CYP2C8 (cytochrome P450 family 2 subfamily C member 8): ExTRI; PMID 15155833, 15933212
- CYP7A1 (cytochrome P450 family 7 subfamily A member 1): ExTRI; PMID 16492670
- DR1 (down-regulator of transcription 1): ExTRI; PMID 16492670, 17464991
- EPHX1 (epoxide hydrolase 1): ExTRI; PMID 23714182
- ESR1 (estrogen receptor 1): ExTRI; PMID 15268900, 21389059
- FN1 (fibronectin 1): ExTRI; PMID 21791114
- FOXM1 (forkhead box M1): ExTRI, NTNU curated; PMID 18798339
- GABRB3 (gamma-aminobutyric acid type A receptor subunit beta3): ExTRI; PMID 19020746
- GRIN1 (glutamate ionotropic receptor NMDA type subunit 1): ExTRI; PMID 17904175
- HLA-DRB1 (major histocompatibility complex, class II, DR beta 1): ExTRI; PMID 17595319
- HNF4A (hepatocyte nuclear factor 4 alpha): ExTRI; PMID 16492670
- hsa-miR-137-3p: ExTRI; PMID 23934188
- IL1B (interleukin 1 beta): ExTRI; PMID 15382119
- LRATD1 (LRAT domain containing 1): ExTRI; PMID 21424122
- NAT1 (N-acetyltransferase 1): ExTRI; PMID 22644701
- NR1I2 (nuclear receptor subfamily 1 group I member 2): ExTRI; PMID 10924340, 14683479, 15557560, 22363234
- NR1I3 (nuclear receptor subfamily 1 group I member 3): ExTRI; PMID 17464991
- NR3C1 (nuclear receptor subfamily 3 group C member 1): ExTRI; PMID 14683479
- PDP1 (pyruvate dehydrogenase phosphatase catalytic subunit 1): ExTRI; PMID 20348229
- PKD1 (polycystin 1, transient receptor potential channel interacting): ExTRI; PMID 16109766
- PPIG (peptidylprolyl isomerase G): ExTRI; PMID 16623664, 19275551
- PRKAA1 (protein kinase AMP-activated catalytic subunit alpha 1): ExTRI; PMID 22815988
- SGIP1 (SH3GL interacting endocytic adaptor 1): ExTRI; PMID 10516715
- SLC13A5 (solute carrier family 13 member 5): ExTRI; PMID 19556340
- SLC51B (SLC51 subunit beta): ExTRI; PMID 24264050
- SPINT2 (serine peptidase inhibitor, Kunitz type 2): ExTRI; PMID 17904175
- SULT2A1 (sulfotransferase family 2A member 1): ExTRI; PMID 17163485, 17595319
- TAT (tyrosine aminotransferase): ExTRI; PMID 11093784
- THRSP (thyroid hormone responsive): ExTRI, GEREDB; PMID 20185760
- TUBA8 (tubulin alpha 8): ExTRI; PMID 21872825
- UGT2B7 (UDP glucuronosyltransferase family 2 member B7): ExTRI; PMID 19541828, 21415305
- UPK2 (uroplakin 2): ExTRI; PMID 19322012
